2',5'-Dichloro-2-biphenylol
KEGG compound C14736
Also called: 2',5'-Dichloro-2-hydroxybiphenyl

[Properties]
Formula: C12H8Cl2O
Exact mass: 237.9952
Mol weight: 239.0973

[Cross-references]
CAS: 53905-30-9
PubChem: 17395734
ChEBI: 34191
NIKKAJI: J146.398E
